EC 3.1.1.7: acetylcholinesterase (BRENDA) (part 4 of 17)

Godoy, S.; Violot, S.; Boullanger, P.; Bouchu, M.N.; Leca-Bouvier, B.D.; Blum, L.J.; Girard-Egrot, A.P. Kinetics study of Bungarus fasciatus venom acetylcholinesterase immobilised on a Langmuir-Blodgett proteo-glycolipidic bilayer (2005), ChemBioChem, 6, 395-404.
Organisms: Bungarus fasciatus
Protein: immobilised on a Langmuir-Blodgett proteo-glycolipidic bilayer
Specific activity: kinetic analysis of enzyme immobilised on a Langmuir-Blodgett proteo-glycolipidic bilayer
Source tissue: venom
Stability: enzyme immobilised on a Langmuir-Blodgett proteo-glycolipidic bilayer, stable for several weeks
Application: biotechnology (enzyme immobilised on a nanostructured Langmuir-Blodgett proteo-glycolipidic bilayer, directly interfaced with an efficient optical device. Direct investigation of the kinetic behaviour of enzyme)

Rozengart, E.V.; Basova, N.E. Elementorganic bisonium reversible inhibitors of different cholinesterases (2004), Dokl. Biochem. Biophys., 395, 99-103.
Organisms: Homo sapiens
Inhibitors (-): 1-(hydroxymethyl)-5-methyloctahydro-2H-quinolizinium (pKi-values and comparison with inhibitory effect on horse and Berrytheutis magister butyrylcholinesterase EC 3.1.1.8); 1-methyl-3-(3-(methylamino)cyclohexyl)pyridinium (pKi-values and comparison with inhibitory effect on horse and Berrytheutis magister butyrylcholinesterase EC 3.1.1.8); 2-(6-oxo-7,11-diazatricyclo(7.3.1.0 2,7)tridec-11-yl)ethyl acetate (pKi-values and comparison with inhibitory effect on horse and Berrytheutis magister butyrylcholinesterase EC 3.1.1.8); 3,3'-((1,5-dioxopentane-1,5-diyl)bis(iminocyclohexane-3,1-diyl))bis(1-methylpyridinium) (pKi-values and comparison with inhibitory effect on horse and Berrytheutis magister butyrylcholinesterase EC 3.1.1.8); 3-(6-oxo-6-(8-oxooctahydro-2H-2,6-methanopyrido(1,2-a)(1,5)diazocin-3(4H)-yl)hexanoyl)decahydro-8H-1,5-methanopyrido(1,2-a)(1,5)diazocin-8-one (pKi-values and comparison with inhibitory effect on horse and Berrytheutis magister butyrylcholinesterase EC 3.1.1.8); 7-methyloctahydro-2H-quinolizin-1-yl (7-methyloctahydro-2H-quinolizin-1-yl)methyl butanedioate (pKi-values and comparison with inhibitory effect on horse and Berrytheutis magister butyrylcholinesterase EC 3.1.1.8); N,N'-bis(3-pyridin-3-ylcyclohexyl)pentanediamide (pKi-values and comparison with inhibitory effect on horse and Berrytheutis magister butyrylcholinesterase EC 3.1.1.8); N,N,N,N',N',N'-hexamethylbutane-1,4-diaminium (pKi-values and comparison with inhibitory effect on horse and Berrytheutis magister butyrylcholinesterase EC 3.1.1.8); N,N,N-trimethylmethanaminium (pKi-values and comparison with inhibitory effect on horse and Berrytheutis magister butyrylcholinesterase EC 3.1.1.8); N-methyl-3-pyridin-3-ylcyclohexanamine (pKi-values and comparison with inhibitory effect on horse and Berrytheutis magister butyrylcholinesterase EC 3.1.1.8); octahydro-2H-quinolizin-1-yl octahydro-2H-quinolizin-1-ylmethyl butanedioate (pKi-values and comparison with inhibitory effect on horse and Berrytheutis magister butyrylcholinesterase EC 3.1.1.8); octahydro-2H-quinolizin-1-ylmethanol (pKi-values and comparison with inhibitory effect on horse and Berrytheutis magister butyrylcholinesterase EC 3.1.1.8)
Source tissue: serum

Katewa, S.D.; Katyare, S.S. Antimalarials inhibit human erythrocyte membrane acetylcholinesterase (2005), Drug Chem. Toxicol., 28, 467-482.
Organisms: Homo sapiens
Inhibitors (-): Chloroquine (mixed type, 33% inhibition at 0.022 mM, 67% inhibition at 0.193 mM); primaquine (mixed type, 33% inhibition at 0.038 mM, 67% inhibition at 0.247 mM); Quinine (mixed type, 33% inhibition at 3.2 mM, 67% inhibition at 7.5 mM)
Localisation: membrane
Source tissue: erythrocyte (membrane of)

Johnson, C.S.; Schwarzbach, S.E.; Henderson, J.D.; Wilson, B.W.; Tjeerdema, R.S. Influence of water temperature on acetylcholinesterase activity in the Pacific tree frog (Hyla regilla) (2005), Environ. Toxicol. Chem., 24, 2074-2077.
Organisms: Pseudacris regilla
Source tissue: tadpole (enzyme activity of individuals raised at 8°C is about 60% of the activity in individuals raised at 19°C independent of geographical origin of animals)

Stojan, J.; Brochier, L.; Alies, C.; Colletier, J.P.; Fournier, D. Inhibition of Drosophila melanogaster acetylcholinesterase by high concentrations of substrate (2004), Eur. J. Biochem., 271, 1364-1371.
Organisms: Drosophila melanogaster
Inhibitors (-): 4-ketoamyl trimethyl ammonium iodide (nonhydrolysable substrate analogue, mechanism of substrate inhibition); Acetylcholine (mechanism of substrate inhibition)
Variants: D375A (more than 5% of wild-type activity, kinetics of substrate inhibition); D375G (more than 5% of wild-type activity, kinetics of substrate inhibition); E237A (more than 5% of wild-type activity, kinetics of substrate inhibition); E237G (more than 5% of wild-type activity, kinetics of substrate inhibition); E237Q (more than 5% of wild-type activity, kinetics of substrate inhibition); E69A (more than 5% of wild-type activity, kinetics of substrate inhibition); E69I (more than 5% of wild-type activity, kinetics of substrate inhibition); E69K (more than 5% of wild-type activity, kinetics of substrate inhibition); E69L (more than 5% of wild-type activity, kinetics of substrate inhibition); E69W (more than 5% of wild-type activity, kinetics of substrate inhibition); E69Y (more than 5% of wild-type activity, kinetics of substrate inhibition); F330A (more than 5% of wild-type activity, kinetics of substrate inhibition); F330C (more than 5% of wild-type activity, kinetics of substrate inhibition); F330G (more than 5% of wild-type activity, kinetics of substrate inhibition); F330H (more than 5% of wild-type activity, kinetics of substrate inhibition); F330I (more than 5% of wild-type activity, kinetics of substrate inhibition); F330L (more than 5% of wild-type activity, kinetics of substrate inhibition); F330S (more than 5% of wild-type activity, kinetics of substrate inhibition); F330V (more than 5% of wild-type activity, kinetics of substrate inhibition); F330W (more than 5% of wild-type activity, kinetics of substrate inhibition); F330Y (more than 5% of wild-type activity, kinetics of substrate inhibition); F371A (more than 5% of wild-type activity, kinetics of substrate inhibition); F371G (more than 5% of wild-type activity, kinetics of substrate inhibition); F371Y (more than 5% of wild-type activity, kinetics of substrate inhibition); F77S (more than 5% of wild-type activity, kinetics of substrate inhibition); G265A (more than 5% of wild-type activity, kinetics of substrate inhibition); G368A (more than 5% of wild-type activity, kinetics of substrate inhibition); I161K (more than 5% of wild-type activity, kinetics of substrate inhibition); I161T (more than 5% of wild-type activity, kinetics of substrate inhibition); L328A (more than 5% of wild-type activity, kinetics of substrate inhibition); L328F (more than 5% of wild-type activity, kinetics of substrate inhibition); M153A (more than 5% of wild-type activity, kinetics of substrate inhibition); R70V (more than 5% of wild-type activity, kinetics of substrate inhibition); V182L (more than 5% of wild-type activity, kinetics of substrate inhibition); V318A (more than 5% of wild-type activity, kinetics of substrate inhibition); V318D (more than 5% of wild-type activity, kinetics of substrate inhibition); W271G (more than 5% of wild-type activity, kinetics of substrate inhibition); W321A (more than 5% of wild-type activity, kinetics of substrate inhibition); W321L (more than 5% of wild-type activity, kinetics of substrate inhibition); W83A (more than 5% of wild-type activity, kinetics of substrate inhibition); W83E (more than 5% of wild-type activity, shift of inhibition towards higher substrate concentration); W83Y (more than 5% of wild-type activity, kinetics of substrate inhibition); Y162A (more than 5% of wild-type activity, kinetics of substrate inhibition); Y324A (more than 5% of wild-type activity, kinetics of substrate inhibition); Y370A (more than 5% of wild-type activity, kinetics of substrate inhibition); Y370C (more than 5% of wild-type activity, shift of inhibition towards higher substrate concentration); Y370F (more than 5% of wild-type activity, kinetics of substrate inhibition); Y370L (more than 5% of wild-type activity, kinetics of substrate inhibition); Y370P (more than 5% of wild-type activity, kinetics of substrate inhibition); Y370S (more than 5% of wild-type activity, kinetics of substrate inhibition); Y374A (more than 5% of wild-type activity, kinetics of substrate inhibition)
Variants: Y71A (more than 5% of wild-type activity, kinetics of substrate inhibition); Y71D (more than 5% of wild-type activity, shift of inhibition towards higher substrate concentration); Y71K (more than 5% of wild-type activity, kinetics of substrate inhibition); Y73A (more than 5% of wild-type activity, kinetics of substrate inhibition); Y73Q (more than 5% of wild-type activity, kinetics of substrate inhibition)

Carvalho, F.A.; Graca, L.M.; Martins-Silva, J.; Saldanha, C. Biochemical characterization of human umbilical vein endothelial cell membrane bound acetylcholinesterase (2005), FEBS J., 272, 5584-5594.
Organisms: Homo sapiens
Specific activity: at substrate concentration above 4 mM and pH-value of 8.1, saturation of enzymic activity
Localisation: membrane
Source tissue: endothelial cell (of endothelial vein); umbilical vein (endothelial cell of)
Subunits: x * 66-70000, SDS-PAGE
pH optimum: 8.1
Purification: solublization of protein using Triton X-100

Hsiao, Y.M.; Lai, J.Y.; Liao, H.Y.; Feng, H.T. Purification and characterization of acetylcholinesterase from oriental fruit fly (Bactrocera dorsalis (Hendel)) (Diptera: Tephritidae) (2004), J. Agric. Food Chem., 52, 5340-5346.
Organisms: Bactrocera dorsalis
Substrates and products: acetylthiocholine + H2O -> thiocholine + acetate; propionylthiocholine + H2O -> propanoate + thiocholine; S-butyrylthiocholine + H2O -> thiocholine + butyrate
Inhibitors (-): BW284c51 (0.01 mM, more than 97% inhibition); eserine (0.01 mM, more than 97% inhibition); ethopropazine (0.01 mM, about 57% inhibition); no substrate inhibition by acetylthiocholine
KM: 0.027 mM for propionylthiocholine (25°C); 0.088 mM for acetylthiocholine (25°C); 0.195 mM for S-butyrylthiocholine (25°C)
kcat: 111 s-1 for S-butyrylthiocholine (25°C); 433 s-1 for propionylthiocholine (25°C); 1616 s-1 for acetylthiocholine (25°C)
Specific activity: 690 µmol/min/mg (25°C)
Source tissue: head
Post-translational modification: subunits are linked with disulfide bonds
Subunits: dimer (2 * 61000, SDS-PAGE)
Molecular weight: 61000 Da (2 * 61000, SDS-PAGE); 116000 Da (PAGE)
pH optimum: 7.4
Temperature optimum: 37 °C
Thermal stability: 45 °C (irreversible deanturation above)
Purification: from Triton X-100 extract

Miyazawa, M.; Yamafuji, C. Inhibition of acetylcholinesterase activity by bicyclic monoterpenoids (2005), J. Agric. Food Chem., 53, 1765-1768.
Organisms: Bos taurus
Inhibitors (-): (+)-2-carene (50% inhibition at 0.90 mM); (+)-3-carene (50% inhibition at 0.20 mM); (+)-alpha-pinene (50% inhibition at 0.4 mM); (+)-borneol (1 mM, 22.2% inhibition); (+)-Camphor (1 mM, 26.4% inhibition); (+)-cis-verbenol (1 mM, 17.7% inhibition); (+)-fenchol (1 mM, 37.7% inhibition); (+)-fenchone (1 mM, 23.3 inhibition); (+)-trans-myrtanol (1 mM, 37.15% inhibition); (-)-alpha-pinene (50% inhibition at 0.44 mM); (-)-beta-pinene (1 mM, 48.5% inhibition); (-)-borneol (1 mM, 22.6% inhibition); (-)-Camphor (1 mM, 21.2% inhibition); (-)-fenchone (1 mM, 28.2% inhibition); (-)-myrtenol (1 mM, 15.0% inhibition); (-)-trans-myrtanol (1 mM, 37.4% inhibition); (-)-verbenone (1 mM, 12.6% inhibition)
Ki: 0.03 mM for (+)-3-carene (25°C); 0.15 mM for (+)-alpha-pinene (25°C); 0.17 mM for (-)-alpha-pinene (25°C); 0.38 mM for (+)-2-carene (25°C); 1.1 mM for (-)-beta-pinene (25°C); 1.92 mM for (+)-fenchol (25°C); 1.99 mM for (-)-fenchone (25°C); 2.03 mM for (+)-fenchone (25°C)
Source tissue: erythrocyte

Haviv, H.; Wong, D.M.; Greenblatt, H.M.; Carlier, P.R.; Pang, Y.P.; Silman, I.; Sussman, J.L. Crystal packing mediates enantioselective ligand recognition at the peripheral site of acetylcholinesterase (2005), J. Am. Chem. Soc., 127, 11029-11036.
Organisms: Tetronarce californica
Protein: ache (P04058)
Inhibitors (-): (RS)-tacrine(10)-hupyridone
Crystal structure: trigonal and orthorhombic crystals in complex with inhibitor (RS)-tacrine(10)-hupyridone

Cheng, W.X.; Wang, J.J.; Ding, W.; Zhao, Z.M. Inhibition kinetics on carboxylesterase and acetylcholinesterase of Liposcelis bostrychophila and Liposcelis entomophila (Psocop., Liposcelididae) of two insecticides (2004), J. Appl. Entomol., 128, 292-297.
Organisms: Liposcelis bostrychophila, Liposcelis entomophila
Substrates and products: alpha-naphthyl acetate + H2O -> alpha-naphthol + acetate [Liposcelis bostrychophila, Liposcelis entomophila]
Inhibitors (-): carbosulfan (50% inhibition at 0.717 nM) [Liposcelis bostrychophila]; carbosulfan (50% inhibition at 0.836 nM) [Liposcelis entomophila]; paraoxon (50% inhibition at 212.5 nM) [Liposcelis bostrychophila]; paraoxon (50% inhibition at 357 nM) [Liposcelis entomophila]

Ranaei-Siadat, S.O.; Riazi, G.H.; Sadeghi, M.; Chang, L.S.; Lin, S.R.; Eghtesadi-Araghi, P.; Hakimelahi, G.H.; Moosavi-Movahedi, A.A. Modification of substrate inhibition of synaptosomal acetylcholinesterase by cardiotoxins (2004), J. Biochem. Mol. Biol., 37, 330-338.
Organisms: Ovis aries
Substrates and products: acetylthiocholine + H2O -> thiocholine + acetate
Activators (+): cardiotoxin I (activation by modification of substrate inhibition, attachment to loop II to peripheral site of enzyme and stabilization of functional conformation); cardiotoxin II (activation by modification of substrate inhibition, attachment to loop II to peripheral site of enzyme and stabilization of functional conformation); cardiotoxin III (activation by modification of substrate inhibition, attachment to loop II to peripheral site of enzyme and stabilization of functional conformation); cardiotoxin n (activation by modification of substrate inhibition, attachment to loop II to peripheral site of enzyme and stabilization of functional conformation); cardiotoxin V (activation by modification of substrate inhibition, attachment to loop II to peripheral site of enzyme and stabilization of functional conformation); in presence of cardiotoxin IV, substrate inhibition persists
Inhibitors (-): acetylthiocholine
Ki: 0.84 mM for acetylthiocholine (pH 7.4)
KM: 0.082 mM for acetylthiocholine (pH 7.4); 0.106 mM for acetylthiocholine (pH 7.4, presence of cardiotoxin V); 0.124 mM for acetylthiocholine (pH 7.4, presence of cardiotoxin I); 0.139 mM for acetylthiocholine (pH 7.4, presence of cardiotoxin n); 0.14 mM for acetylthiocholine (pH 7.4, presence of cardiotoxin II); 0.144 mM for acetylthiocholine (pH 7.4, presence of cardiotoxin III); 0.181 mM for acetylthiocholine (pH 7.4, presence of cardiotoxin IV)
Source tissue: brain (cortex)

Lin, G.; Liao, W.C.; Chan, C.H.; Wu, Y.H.; Tsai, H.J.; Hsieh, C.W. Quantitative structure-activity relationships for the pre-steady state acetylcholinesterase inhibition by carbamates (2004), J. Biochem. Mol. Toxicol., 18, 353-360.
Organisms: Electrophorus electricus
Protein: commercial preparation
Inhibitors (-): 4-nitrophenyl allylcarbamate (detailed kinetic analysis and mechanism); 4-nitrophenyl benzylcarbamate (detailed kinetic analysis and mechanism); 4-nitrophenyl butylcarbamate (detailed kinetic analysis and mechanism); 4-nitrophenyl hexylcarbamate (detailed kinetic analysis and mechanism); 4-nitrophenyl octylcarbamate (detailed kinetic analysis and mechanism); 4-nitrophenyl phenylcarbamate (detailed kinetic analysis and mechanism); 4-nitrophenyl tert-butylcarbamate (detailed kinetic analysis and mechanism)
Ki: 0.029 mM for 4-nitrophenyl tert-butylcarbamate (pH 7.0, 25°C); 0.029 mM for 4-nitrophenyl butylcarbamate (pH 7.0, 25°C); 0.037 mM for 4-nitrophenyl hexylcarbamate (pH 7.0, 25°C); 0.048 mM for 4-nitrophenyl allylcarbamate (pH 7.0, 25°C); 0.049 mM for 4-nitrophenyl octylcarbamate (pH 7.0, 25°C); 0.07 mM for 4-nitrophenyl benzylcarbamate (pH 7.0, 25°C); 2 mM for 4-nitrophenyl phenylcarbamate (pH 7.0, 25°C)

Kemmerling, U.; Cabrera, G.; Campos, E.O.; Inestrosa, N.C.; Galanti, N. Localization, specific activity, and molecular forms of acetylcholinesterase in developmental stages of the cestode Mesocestoides corti (2006), J. Cell. Physiol., 206, 503-509.
Organisms: Mesocestoides corti
Source tissue: nerve (use of enzyme as a molecular marker of the nervous system in platyhelminthes)
Subunits: monomer (enzyme present in tetrahyridia corresponds to monomeric form, enzyme present in adult worms corresponds to tetrameric form, sedimentation analysis); tetramer (enzyme present in tetrahyridia corresponds to monomeric form, enzyme present in adult worms corresponds to tetrameric form, sedimentation analysis)
Application: use of enzyme as a molecular marker of the nervous system in platyhelminthes

Chiou, S.Y.; Lai, G.W.; Tsai, Y.H.; Lee, Y.R.; Lin, L.Y.; Lin, G.L. Kinetics and mechanisms of acetylcholinesterase and butyrylcholinesterase inhibition by cardiovascular drugs and benzodiazepines (2005), J. Chin. Chem. Soc., 52, 843-848.
Organisms: Electrophorus electricus
Inhibitors (-): amlodipine besylate; chlordiazepoxide HCl; diazepam; hydralazine HCl; lovastatin; nifedipine; simvastatin
Ki: 0.00019 mM for amlodipine besylate; 0.0018 mM for simvastatin; 0.0027 mM for lovastatin; 0.004 mM for nifedipine; 0.007 mM for hydralazine HCl; 0.013 mM for diazepam; 0.05 mM for chlordiazepoxide HCl

Lin, G.; Liu, Y.C.; Lin, Y.F.; Wu, Y.G. Ortho effects in quantitative structure-activity relationships for acetylcholinesterase inhibition by aryl carbamates (2004), J. Enzyme Inhib. Med. Chem., 19, 395-401.
Organisms: Electrophorus electricus
Protein: commercial preparation
Inhibitors (-): 2-(trifluoromethyl)phenyl butylcarbamate; 2-chlorophenyl butylcarbamate; 2-ethylphenyl butylcarbamate; 2-methoxyphenyl butylcarbamate; 2-methylphenyl butylcarbamate; 2-nitrophenyl butylcarbamate; 2-tert-butoxyphenyl butylcarbamate; biphenyl-2-yl butylcarbamate; proposed mechanism for enzyme inhibition by N-butylcarbamates and detailed kinetics of inhibition; phenyl butylcarbamate
Ki: 0.002 mM for 2-tert-butoxyphenyl butylcarbamate (pH 7.0, 25°C); 0.0024 mM for 2-nitrophenyl butylcarbamate (pH 7.0, 25°C); 0.0028 mM for 2-(trifluoromethyl)phenyl butylcarbamate (pH 7.0, 25°C); 0.003 mM for 2-methoxyphenyl butylcarbamate (pH 7.0, 25°C); 0.003 mM for 2-ethylphenyl butylcarbamate (pH 7.0, 25°C); 0.0032 mM for biphenyl-2-yl butylcarbamate (pH 7.0, 25°C); 0.0032 mM for phenyl butylcarbamate (pH 7.0, 25°C); 0.004 mM for 2-methylphenyl butylcarbamate (pH 7.0, 25°C); 0.004 mM for 2-chlorophenyl butylcarbamate (pH 7.0, 25°C)

Gholivand, K.; Shariatinia, Z.; Ghadimi, S.; Mojahed, F.; Alizadegan, A.M.; Khajeh, K.; Naderi-Manesh, H. Acetylcholinesterase inhibition by diaza- and dioxophosphole compounds: synthesis and determination of IC50 values (2004), J. Enzyme Inhib. Med. Chem., 19, 403-407.
Organisms: Homo sapiens
Protein: commercial preparation
Inhibitors (-): 2-chloro-5-methyl-1,3,2-benzodioxaphosphole 2-oxide (50% inhibition at 0.48 mM, detailed kinetic analysis); 2-chloro-5-methyl-2,3-dihydro-1H-1,3,2-benzodiazaphosphole 2-oxide (50% inhibition at 1.54 mM, detailed kinetic analysis)
Ki: 1.2 mM for 2-chloro-5-methyl-1,3,2-benzodioxaphosphole 2-oxide (25°C, pH 7.8)

Kuca, K.; Cabal, J.; Kassa, J. In vitro reactivation of sarin-inhibited brain acetylcholinesterase from different species by various oximes (2005), J. Enzyme Inhib. Med. Chem., 20, 227-232.
Organisms: Homo sapiens, Rattus norvegicus, Sus scrofa
Source tissue: brain [Homo sapiens, Rattus norvegicus, Sus scrofa]
Renaturation: analysis of reactivation of enzyme by various oximes after inhibition by sarin. Comparison of human, pig and rat enzyme. Higher affinity of oximes 1,1'-butane-1,4-diylbis(2-((Z)-(hydroxyimino)methyl)pyridinium),i.e. K033, and 4-(aminocarbonyl)-1-(((2-((Z)-(hydroxyimino)methyl)pyridinium-1-yl)methoxy)methyl)pyridinium dichloride, i.e. HI-6, for the intact enzymes than obidoxime and pralidoxime [Rattus norvegicus]; analysis of reactivation of enzyme by various oximes after inhibition by sarin. Comparison of human, pig and rat enzyme. Higher affinity of oximes K033 and HI-6 for the intact enzymes than obidoxime and pralidoxime [Sus scrofa]; analysis of reactivation of enzyme by various oximes after inhibition by sarin. Comparison of human, pig and rat enzyme. Higher affinity of oximes K033 and HI-6 for the intact enzymes than obidoxime and pralidoxime. Markedly low affinity of obidoxime to human enzyme [Homo sapiens]

Nunes, B.; Carvalho, F.; Guilhermino, L. Characterization and use of the total head soluble cholinesterases from mosquitofish (Gambusia holbrooki) for screening of anticholinesterase activity (2005), J. Enzyme Inhib. Med. Chem., 20, 369-376.
Organisms: Gambusia holbrooki
Substrates and products: acetylthiocholine + H2O -> thiocholine + acetate
Inhibitors (-): acetylthiocholine (substrate inhibition above 2.56 mM); BW284c51 (-strong); eserine (almost complete inhibition); sodium dodecylsulfate (inhibition is partially prevented by addition of ethanol)
Localisation: soluble
Source tissue: head

Pietsch, M.; Gutschow, M. Synthesis of tricyclic 1,3-oxazin-4-ones and kinetic analysis of cholesterol esterase and acetylcholinesterase inhibition (2005), J. Med. Chem., 48, 8270-8288.
Organisms: Electrophorus electricus
Inhibitors (-): 2-(dimethylamino)-7-ethyl-5,6,7,8-tetrahydro-4H-pyrido(4',3':4,5)thieno(2,3-d)(1,3)oxazin-4-one (50% inhibition at 0.011 mM); 2-(dimethylamino)-7-isobutyl-5,6,7,8-tetrahydro-4H-pyrido(4',3':4,5)thieno(2,3-d)(1,3)oxazin-4-one (50% inhibition at 0.00036 mM); 2-(dimethylamino)-7-methyl-5,6,7,8-tetrahydro-4H-pyrido(4',3':4,5)thieno(2,3-d)(1,3)oxazin-4-one (50% inhibition at 0.039 mM); 2-amino-7-benzyl-5,6,7,8-tetrahydro-4H-pyrido(4',3':4,5)thieno(2,3-d)(1,3)oxazin-4-one (50% inhibition at 0.0059 mM); 2-amino-7-benzyl-5,6,7,8-tetrahydro-4H-pyrido(4',3':4,5)thieno(2,3-d)(1,3)thiazin-4-one (50% inhibition at 0.0012 mM); 7-benzoyl-2-(dimethylamino)-5,6,7,8-tetrahydro-4H-pyrido(4',3':4,5)thieno(2,3-d)(1,3)oxazin-4-one (50% inhibition at 0.036 mM); 7-benzyl-2-((3,4-dimethoxybenzyl)(methyl)amino)-5,6,7,8-tetrahydro-4H-pyrido(4',3':4,5)thieno(2,3-d)(1,3)oxazin-4-one (50% inhibition at 0.00033 mM); 7-benzyl-2-(4-benzylpiperazin-1-yl)-5,6,7,8-tetrahydro-4H-pyrido(4',3':4,5)thieno(2,3-d)(1,3)oxazin-4-one (50% inhibition at 0.00132 mM); 7-benzyl-2-(benzyl(methyl)amino)-5,6,7,8-tetrahydro-4H-pyrido(4',3':4,5)thieno(2,3-d)(1,3)oxazin-4-one (50% inhibition at 0.00084 mM); 7-benzyl-2-(benzylamino)-5,6,7,8-tetrahydro-4H-pyrido(4',3':4,5)thieno(2,3-d)(1,3)oxazin-4-one (50% inhibition at 0.00286 mM); 7-benzyl-2-(benzylamino)-5,6,7,8-tetrahydro-4H-pyrido(4',3':4,5)thieno(2,3-d)(1,3)thiazin-4-one (50% inhibition at 0.0052 mM); 7-benzyl-2-(cyclohexylamino)-5,6,7,8-tetrahydro-4H-pyrido(4',3':4,5)thieno(2,3-d)(1,3)thiazin-4-one (50% inhibition at 0.00282 mM); 7-benzyl-2-(diethylamino)-5,6,7,8-tetrahydro-4H-pyrido(4',3':4,5)thieno(2,3-d)(1,3)oxazin-4-one (50% inhibition at 0.00208 mM); 7-benzyl-2-(dimethylamino)-5,6,7,8-tetrahydro-4H-pyrido(4',3':4,5)thieno(2,3-d)(1,3)oxazin-4-one (50% inhibition at 0.00089 mM); 7-benzyl-2-(isopropylamino)-5,6,7,8-tetrahydro-4H-pyrido(4',3':4,5)thieno(2,3-d)(1,3)oxazin-4-one (50% inhibition at 0.00074 mM); 7-benzyl-2-(isopropylamino)-5,6,7,8-tetrahydro-4H-pyrido(4',3':4,5)thieno(2,3-d)(1,3)thiazin-4-one (50% inhibition at 0.00058 mM); 7-benzyl-2-(phenylamino)-5,6,7,8-tetrahydro-4H-pyrido(4',3':4,5)thieno(2,3-d)(1,3)oxazin-4-one (50% inhibition at 0.00094 mM); 7-benzyl-2-(phenylamino)-5,6,7,8-tetrahydro-4H-pyrido(4',3':4,5)thieno(2,3-d)(1,3)thiazin-4-one (50% inhibition at 0.00103 mM); 7-benzyl-2-morpholin-4-yl-5,6,7,8-tetrahydro-4H-pyrido(4',3':4,5)thieno(2,3-d)(1,3)oxazin-4-one (50% inhibition at 0.00077 mM); neostigmine bromide (competitive)
Ki: 0.0031 mM for neostigmine bromide (pH 7.0, 30°C, substrate acetylthiocholine); 0.0047 mM for neostigmine bromide (pH 7.0, 30°C, substrate propionylthiocholine)
Post-translational modification: proteolytic modification (sequence contains a signal peptide)
Subunits: enzyme exists as a mixture of 88 kDa dimers consisting of disulfide-linked 42- to 44-kDa polypeptides and a 42- to 44-kDa monomer, SDS-PAGE
Molecular weight: 67000 Da (gel filtration)

Luo, W.; Yu, Q.s.; Zhan, M.; Parrish, D.; Deschamps, J.R.; Kulkarni, S.S.; Holloway, H.W.; Alley, G.M.; Lahiri, D.K.; Brossi, A.; Greig, N.H. Novel anticholinesterases based on the molecular skeletons of furobenzofuran and methanobenzodioxepine (2005), J. Med. Chem., 48, 986-994.
Organisms: Homo sapiens
Inhibitors (-): (3aR)-1,3a,8-trimethyl-1,2,3,3a,8,8a-hexahydropyrrolo(2,3-b)indol-5-yl (2-methylphenyl)carbamate (50% inhibition at 10 nM); (3aR)-1,3a,8-trimethyl-1,2,3,3a,8,8a-hexahydropyrrolo(2,3-b)indol-5-yl (4-isopropylphenyl)carbamate (50% inhibition at 760 nM); (3aR)-1,3a,8-trimethyl-1,2,3,3a,8,8a-hexahydropyrrolo(2,3-b)indol-5-yl ethylcarbamate (50% inhibition at 94 nM); (3aR)-1,3a,8-trimethyl-1,2,3,3a,8,8a-hexahydropyrrolo(2,3-b)indol-5-yl methylcarbamate (50% inhibition at 28 nM); (3aR)-3a,8-dimethyl-3,3a,8,8a-tetrahydro-2H-furo(2,3-b)indol-5-yl (2-methylphenyl)carbamate (50% inhibition at 13 nM); (3aR)-3a,8-dimethyl-3,3a,8,8a-tetrahydro-2H-furo(2,3-b)indol-5-yl (4-isopropylphenyl)carbamate (50% inhibition at 3860 nM); (3aR)-3a,8-dimethyl-3,3a,8,8a-tetrahydro-2H-furo(2,3-b)indol-5-yl ethylcarbamate (50% inhibition at 82 nM); (3aR)-3a,8-dimethyl-3,3a,8,8a-tetrahydro-2H-furo(2,3-b)indol-5-yl methylcarbamate (50% inhibition at 27 nM); 1-methyl-8,10-dioxatricyclo(7.2.1.0 2,7)dodeca-2,4,6-trien-5-yl (2-methylphenyl)carbamate (50% inhibition at 56 nM); 1-methyl-8,10-dioxatricyclo(7.2.1.0 2,7)dodeca-2,4,6-trien-5-yl (4-isopropylphenyl)carbamate (50% inhibition at 4300 nM); 1-methyl-8,10-dioxatricyclo(7.2.1.0 2,7)dodeca-2,4,6-trien-5-yl ethylcarbamate (50% inhibition at 830 nM); 2'-ethylphenylgeneserine N-oxide (50% inhibition at 125 nM); 3a-methyl-2,3,3a,8a-tetrahydrofuro(2,3-b)(1)benzofuran-5-yl (2-methylphenyl)carbamate (50% inhibition at 23 nM); 3a-methyl-2,3,3a,8a-tetrahydrofuro(2,3-b)(1)benzofuran-5-yl (4-isopropylphenyl)carbamate (50% inhibition at 2650 nM); 3a-methyl-2,3,3a,8a-tetrahydrofuro(2,3-b)(1)benzofuran-5-yl ethylcarbamate (50% inhibition at 360 nM); donepezil (50% inhibition at 22 nM); eptastigmine (50% inhibition at 22 nM); galanthamine (50% inhibition at 800 nM); huperzine A (50% inhibition above 47 nM); comparison of 50% inhibitory concentration for EC 3.1.1.7 and EC 3.1.1.8; phenserine (50% inhibition at 22 nM); rivastigmine (50% inhibition at 4150 nM); tacrine (50% inhibition at 190 nM)
Source tissue: erythrocyte

Rodriguez-Fuentes, G.; Gold-Bouchot, G. Characterization of cholinesterase activity from different tissues of Nile tilapia (Oreochromis niloticus) (2004), Mar. Environ. Res., 58, 505-509.
Organisms: Oreochromis niloticus
Substrates and products: acetylthiocholine + H2O -> acetate + thiocholine; butyrylthiocholine + H2O -> thiocholine + butyrate; propionylthiocholine + H2O -> propanoate + thiocholine
Inhibitors (-): BW284c51; eserine; iso-ompa
Source tissue: brain (main cholinesterase activity in brain); liver; muscle

Marinou, K.; Tsakiris, S.; Tsopanakis, C.; Schulpis, K.H.; Behrakis, P. Suckling rat brain regional distribution of acetylcholinesterase activity in galactosaemia in vitro (2005), Metab. Brain Dis., 20, 227-236.
Organisms: Rattus norvegicus
Source tissue: brain
Application: medicine (incubation of brain homogenates with galactose, galactose 1-phosphate and/or galactitol at concentrations typical for classical galactosaemia or galactokinase deficiency galactosaemia. Enzyme activity is significantly higher in hypothalamus compared with frontal cortex and hippocampus. Frontal cortex and hippocampus enzyme are significantly inhibited by galactose derivatives, whereas hypothalamus enyme activity remains unaltered)

Bentley, G.N.; Jones, A.K.; Agnew, A. Expression and comparative functional characterization of recombinant acetylcholinesterase from three species of Schistosoma (2005), Mol. Biochem. Parasitol., 141, 119-123.
Organisms: Schistosoma bovis, Schistosoma haematobium, Schistosoma mansoni
Protein: Q71SU5 [Schistosoma bovis]; AChE (Q86GL8) [Schistosoma haematobium]; Q71SU7 [Schistosoma mansoni]
Substrates and products: acetylthiocholine + H2O -> thiocholine + acetate [Schistosoma mansoni, Schistosoma haematobium, Schistosoma bovis]; butyrylthiocholine + H2O -> butyrate + thiocholine [Schistosoma mansoni, Schistosoma haematobium, Schistosoma bovis]
Inhibitors (-): BW284c51 (50% inhibition at 0.0025 mM) [Schistosoma bovis]; BW284c51 (50% inhibition at 0.002 mM) [Schistosoma haematobium]; BW284c51 (50% inhibition at 0.0022 mM) [Schistosoma mansoni]; dichlorvos (50% inhibition at 0.00059 mM) [Schistosoma bovis]; dichlorvos (50% inhibition at 0.00058 mM) [Schistosoma haematobium]; dichlorvos (50% inhibition at 0.00056 mM) [Schistosoma mansoni]; eserine (50% inhibition at 0.00054 mM) [Schistosoma bovis]; eserine (50% inhibition at 0.0006 mM) [Schistosoma haematobium]; eserine (50% inhibition at 0.0005 mM) [Schistosoma mansoni]; propidium (50% inhibition at 0.196 mM) [Schistosoma bovis]; propidium (50% inhibition at 0.114 mM) [Schistosoma haematobium]; propidium (50% inhibition at 0.155 mM) [Schistosoma mansoni]
KM: 0.189 mM for acetylthiocholine [Schistosoma bovis]; 0.196 mM for acetylthiocholine [Schistosoma mansoni]; 0.199 mM for acetylthiocholine [Schistosoma haematobium]; 0.374 mM for butyrylthiocholine [Schistosoma mansoni]; 0.395 mM for butyrylthiocholine [Schistosoma bovis]; 0.399 mM for butyrylthiocholine [Schistosoma haematobium]

Ma, E.B.; He, Y.P.; Zhu, K.Y. Comparative studies of acetylcholinesterases purified from two field populations of the oriental migratory locust (Locusta migratoria manilensis): implications of insecticide resistance (2004), Pestic. Biochem. Physiol., 78, 67-77.
Organisms: Locusta migratoria manilensis
Protein: collected from Huanghua and Pingshan County
Substrates and products: acetylthiocholine + H2O -> thiocholine + acetate; butyrylthiocholine + H2O -> thiocholine + butanoate
Inhibitors (-): BW284c51 (0.001 mM, almost complete inhibition); chlorpyrifos oxon (enzyme from Huanghua population is 62fold less sensitive than from Pingshan population); demeton-S-methyl (enzyme from Huanghua population is 2fold less sensitive than from Pingshan population); eserine (0.001 mM, almost complete inhibition); ethopropazine (about 5% inhibition at 0.001 mM); paraoxon (enzyme from Huanghua population is 1.6fold less sensitive than from Pingshan population)
KM: 0.012 mM for butyrylthiocholine (pH 7.5, 24°C, Huanghua population); 0.026 mM for butyrylthiocholine (pH 7.5, 24°C, Pingshan population); 0.043 mM for acetylthiocholine (pH 7.5, 24°C, Pingshan population); 0.044 mM for acetylthiocholine (pH 7.5, 24°C, Huanghua population)
Specific activity: 0.00066 µmol/min/mg (24°C, pH 7.5, Pingshan population, female, thorax); 0.00078 µmol/min/mg (24°C, pH 7.5, Pingshan population, female, abdomen); 0.00082 µmol/min/mg (24°C, pH 7.5, Pingshan population, female, femur); 0.00104 µmol/min/mg (24°C, pH 7.5, Pingshan population, male, abdomen); 0.0011 µmol/min/mg (24°C, pH 7.5, Pingshan population, male, thorax); 0.00122 µmol/min/mg (24°C, pH 7.5, Pingshan population, male, femur); 0.0022 µmol/min/mg (24°C, pH 7.5, Pingshan population, female, head); 0.0038 µmol/min/mg (24°C, pH 7.5, Pingshan population, male, head)
Source tissue: abdomen; femur; head; thorax
Purification: purification factor and yield are significantly lower in Huanghua population than in Pingshan population